# Stavudine Drug Metabolism (SMP0130744, PW132412)

Organism: Homo sapiens
Category: Metabolite Pathway / Metabolic

## Summary
Stavudine is a drug that is not metabolized by the human body as determined by current research and biotransformer analysis. Stavudine passes through the liver and is then excreted from the body mainly through the kidney.

## Proteins
Solute carrier organic anion transporter family member 1B1 (SLCO1B1, Q9Y6L6)

## Compounds and other labels in the diagram
Liver; Stavudine

## References
PMID 29126136, PMID 10358072, PMID 10601278, PMID 10644574